Beta-ketoadipate pathway in Candida albicans (strain SC5314 / ATCC MYA-2876) (Yeast)

Class: Aromatic compound metabolism

Sub-pathway: 5-oxo-4,5-dihydro-2-furylacetate from catechol
Step 1 of 3: Catechol 1,2-dioxygenase, gene HQD2 (CAALFM_C402230CA), UniProt P86029, EC 1.13.11.1
  catechol + O2 => cis,cis-muconate + 2 H(+) [RHEA:23852] PMID:17089147
  Cofactors: Fe(3+)
  Regulation: Inhibited by Ag(+), Cu(+), Hg(2+) and Pb(2+).
  Evidence for the pathway: experimental (PMID:17089147)
